# Flurandrenolide
Organism: Homo sapiens

Receptors in cell-cell communication lists:
AR (Androgen receptor): listed by MetaLinksDB; metabolite binding; score 346
ESR1 (Estrogen receptor): listed by MetaLinksDB; metabolite binding; score 346
ESR2 (Estrogen receptor beta): listed by MetaLinksDB; metabolite binding; score 346
ESRRA (Steroid hormone receptor ERR1): listed by MetaLinksDB; metabolite binding; score 346
ESRRB (Steroid hormone receptor ERR2): listed by MetaLinksDB; metabolite binding; score 346
ESRRG (Estrogen-related receptor gamma): listed by MetaLinksDB; metabolite binding; score 346
NR0B1 (Nuclear receptor subfamily 0 group B member 1): listed by MetaLinksDB; metabolite binding; score 346
NR0B2 (Nuclear receptor subfamily 0 group B member 2): listed by MetaLinksDB; metabolite binding; score 346
NR1H2 (Oxysterols receptor LXR-beta): listed by MetaLinksDB; metabolite binding; score 346
NR1H3 (Oxysterols receptor LXR-alpha): listed by MetaLinksDB; metabolite binding; score 346
NR1H4 (Bile acid receptor): listed by MetaLinksDB; metabolite binding; score 346
NR1I2 (Nuclear receptor subfamily 1 group I member 2): listed by MetaLinksDB; metabolite binding; score 346
NR1I3 (Nuclear receptor subfamily 1 group I member 3): listed by MetaLinksDB; metabolite binding; score 346
NR2C1 (Nuclear receptor subfamily 2 group C member 1): listed by MetaLinksDB; metabolite binding; score 346
NR2C2 (Nuclear receptor subfamily 2 group C member 2): listed by MetaLinksDB; metabolite binding; score 346
NR2E1 (Nuclear receptor subfamily 2 group E member 1): listed by MetaLinksDB; metabolite binding; score 346
NR2F1 (COUP transcription factor 1): listed by MetaLinksDB; metabolite binding; score 346
NR2F2 (COUP transcription factor 2): listed by MetaLinksDB; metabolite binding; score 346
NR2F6 (Nuclear receptor subfamily 2 group F member 6): listed by MetaLinksDB; metabolite binding; score 346
NR3C1 (Glucocorticoid receptor): listed by MetaLinksDB; metabolite binding; score 962; metabolite activation
NR3C2 (Mineralocorticoid receptor): listed by MetaLinksDB; metabolite binding; score 346
NR6A1 (Nuclear receptor subfamily 6 group A member 1): listed by MetaLinksDB; metabolite binding; score 346
PGR (Progesterone receptor): listed by MetaLinksDB; metabolite binding; score 568
PPARD (Peroxisome proliferator-activated receptor delta): listed by MetaLinksDB; metabolite binding; score 346
PPARG (Peroxisome proliferator-activated receptor gamma): listed by MetaLinksDB; metabolite binding; score 346
RARA (Retinoic acid receptor alpha): listed by MetaLinksDB; metabolite binding; score 346
RARB (Retinoic acid receptor beta): listed by MetaLinksDB; metabolite binding; score 346
RARG (Retinoic acid receptor gamma): listed by MetaLinksDB; metabolite binding; score 346
RXRA (Retinoic acid receptor RXR-alpha): listed by MetaLinksDB; metabolite binding; score 346
RXRB (Retinoic acid receptor RXR-beta): listed by MetaLinksDB; metabolite binding; score 346
RXRG (Retinoic acid receptor RXR-gamma): listed by MetaLinksDB; metabolite binding; score 346
THRA (Thyroid hormone receptor alpha): listed by MetaLinksDB; metabolite binding; score 346
THRB (Thyroid hormone receptor beta): listed by MetaLinksDB; metabolite binding; score 346
VDR (Vitamin D3 receptor): listed by MetaLinksDB; metabolite binding; score 346